L-arginine biosynthesis in Aliivibrio salmonicida (strain LFI1238) (Vibrio salmonicida (strain LFI1238))

Class: Amino-acid biosynthesis

Sub-pathway: L-ornithine from N(2)-acetyl-L-ornithine (linear)
Step 1 of 1: Acetylornithine deacetylase, gene argE (VSAL_I2755), UniProt B6EMN5, EC 3.5.1.16
  N(2)-acetyl-L-ornithine + H2O = L-ornithine + acetate [RHEA:15941]
  Cofactors: Zn(2+), Co(2+), glutathione
  Location: Cytoplasm
  Evidence for the pathway: by sequence model

Sub-pathway: L-arginine from L-ornithine and carbamoyl phosphate
Step 2 of 3: Argininosuccinate synthase, gene argG (VSAL_I2758), UniProt B6EMN8, EC 6.3.4.5
  L-citrulline + L-aspartate + ATP = 2-(N(omega)-L-arginino)succinate + AMP + diphosphate + H(+) [RHEA:10932]
  Location: Cytoplasm
  Evidence for the pathway: by sequence model
